Development of mononuclear phagocytes
Functional significance of mononuclear phagocyte populations generated through adult hematopoiesis. Michael F. Gutknecht, et al. J Leukoc Biol. 2014 Dec;96(6):969-980. PMC4226790, Figure 1

Lineage-committed mononuclear phagocytes are generated primarily in the BM through the tightly regulated differentiation of HSCs to progressively more committed cell populations. Key steps in this pathway include the formation of the CMP, GMP, MDP, and cMoP populations. The recently identified cMoP represents the least differentiated, committed monocyte population. CSF-1 has been shown to be a critical regulatory factor in the generation of monocyte populations, both in instructing myeloid cell fate through activation of the transcription factor PU.1 and in promoting the differentiation of GMP to mononuclear phagocytes. The transcription factor MafB functions to repress the activity of CSF-1 in the HSC. Sca-1, stem cell antigen-1.

Text mining of the figure suggests these Homo sapiens genes: CD34, CX3CR1, MAFB
